Tetracycline biosynthesis in Zymomonas mobilis
Subsystem of Zymomonas mobilis ZM4 (BioModels BIOMD0000001088), a genome-scale metabolic model of Zymomonas mobilis. It holds 1 reaction and 3 genes.
The model assigns no subsystems; reactions are grouped by the KEGG pathway of their KEGG reaction, so a group may be only a fragment of its pathway.

1. acetyl-CoA carboxylase carboxyl transferase subunit alpha AND beta  AND acetyl-CoA carboxylase, biotin carboxylase subunit, EC 6.4.1.2
   ATP; Adenosine 5'-triphosphate + Acetyl-CoA; Acetyl coenzyme A + HCO3-; Bicarbonate; Hydrogen carbonate; Acid carbonate => ADP; Adenosine 5'-diphosphate + Orthophosphate; Phosphate; Phosphoric acid; Orthophosphoric acid + Malonyl-CoA; Malonyl coenzyme A  (cytoplasm)
   Genes: Q5NPZ8 [ZMO0583] and Q5NPY2 [ZMO0599] and Q5NPK1 [ZMO0735]